CJ-12662 biosynthetic gene cluster (FunBGCs FBGC00551)

Organism: Aspergillus thermomutatus NRRL 3496
Core enzymes: NRPS, TC (Class1), PKS-like

Genes, in cluster order
- thmK (ULE36145.1): polyketide synthase-like protein ThmK
- thmJ (ULE36157.1): acyltransferase ThmJ
- thmI (ULE36146.1): cytochrome P450 monooxygenase ThmI
- thmH (ULE36147.1): FAD-dependent monooxygenase ThmH
- thmB (ULE36148.1): terpene synthase ThmB
- thmG (ULE36149.1): cytochrome P450 monooxygenase ThmG
- thmA (ULE36150.1): nonribosomal peptide synthetase ThmA
- thmF (ULE36151.1): cytochrome P450 monooxygenase ThmF
- thmE (ULE36152.1): truncated FAD-dependent monooxygenase ThmE
- thmD (ULE36153.1): methyltransferase ThmD
- thmC (ULE36154.1): FAD-dependent halogenase ThmC
- thmM (ULE36155.1): FAD-dependent monooxygenase ThmM
- thmL (ULE36156.1): FAD-dependent monooxygenase ThmL

References: PMID 35075754, doi:10.1002/anie.202116928